Automatic matches of the figure's words to Homo sapiens gene names (unchecked): NLRP3, HMGB1, GSDMD, IL1B

Caption: Role of microglia and canonical NLRP3 inflammasome in Alzheimer's disease. Cytokines, pathogen-associated molecular patterns (PAMPs), or danger-associated molecular patterns (DAMPs) bind cell surface receptors [e.g., toll-like receptors (TLRs)] on the microglia, leading to activation of the nuclear factor-κB (NF-κB) pathway (signal 1). The activation of the NF-κB pathway promotes a signaling cascade, resulting in the expression of cytokines such as pro-IL-1β and pro-IL-18 as well as NLR family pyrin domain containing 3 protein (Nlrp3). Through the canonical activation pathway, Nlrp3 oligomerizes in response to an internalized, cytosolic danger signal (DAMP) (signal 2) then recruits Asc and procaspase-1, resulting in inflammasome assembly (Asc-spec assembly) and caspase-1 autoactivation. Activated caspase-1 then cleaves pro-IL-1β or pro-IL-18 and gasdermin (GSDMD). GSDMD cleavage is also induced by caspases 4/5/11 through a non-canonical activation pathway that detects internalized, cytosolic LPS, and other PAMPs/DAMPs that bypass membrane-bound pattern recognition receptors such as TLRs. Subsequently, GSDMD induces pyroptosis, presumably releasing Asc-specs that cross-seed extracellular amyloid beta (Aβ) plaques and creates Asc-Aβ composites that induce a feed-forward cycle amplifying the proinflammatory response. In turn, proinflammatory cytokines including IL-1β and IL-18 induce neuronal damage and death, causing neurodegeneration. Degraded neurons can then trigger a feedback loop by activating microglia. IL-1R complexes are also activated, creating a positive feedback loop that drives additional pro-IL-1β production and primes local microglia for inflammasome activation. AD, Alzheimer's disease; IL, interleukin; NFT, neurofibrillary tangles; ASC, apoptosis-associated spec-like protein containing a CARD; CARD, caspase-activation and recruitment domain; LRR, leucine-rich repeat; NACHT, nucleotide-binding oligomerization domain; PYD, Pyrin domain; HMGB1, high mobility group box 1; LPS, lipopolysaccharide; NF-κB, nuclear factor kappa light chain enhancer of activated B cells created with BioRender.
Paper: The Role of Microglia and the Nlrp3 Inflammasome in Alzheimer's Disease. Kendra L. Hanslik, et al. Front Neurol. 2020;11:570711. PMC7530640, F1
Pathway figure: Role of microglia and canonical NLRP3 inflammasome in Alzheimer's disease
